Type: synthetic organic, approved drug

Targets:
1. M1 receptor [CHRM1] (antagonist; pKi 9.9; human; PMID 16439611)
2. M3 receptor [CHRM3] (antagonist; pKi 10.4; human; PMID 16847442)

Ligand: N-methyl scopolamine